MNXR167003: reaction in the MetaNetX namespace

Reaction: ATP (MNXM3) + an N-acyl-15-methylhexadecasphing-4-enine (MNXM97012) = ADP (MNXM40333) + an N-acyl-15-methylhexadecasphing-4-enine-1-phosphate (MNXM97112)
Not balanced or not checked.

The same reaction in each source database:
- Rhea 34751: an N-acyl-15-methylhexadecasphing-4-enine + ATP = an N-acyl-15-methylhexadecasphing-4-enine-1-phosphate + ADP + H(+)
